Target: ADCK2
Organism: Homo sapiens
Identifier: Q7Z695
Protein name: Uncharacterized aarF domain-containing protein kinase 2

Regulation collected from pathway and interaction resources:
- MYC (Myc proto-oncogene protein) activates ADCK2 [SPIKE; PMID 17093053]

Intercellular roles and location: intracellular, receptor, transmembrane